4-Fluorocatechol (cpd15177) in ModelSEED biochemistry

formula C6H5FO2, charge 0, mass 128.0; SMILES Oc1ccc(F)cc1O; InChIKey NFWGQJUHSAGJBE-UHFFFAOYSA-N

KEGG C16473; MetaCyc CPD-19752

Formed in:
- NAD + 4-Fluorocyclohexadiene-cis,cis-1,2-diol <=> NADH + H+ + 4-Fluorocatechol (rxn07894, EC 1.3.1.-)
- NAD + 5-Fluorocyclohexadiene-cis,cis-1,2-diol-1-carboxylate <=> NADH + CO2 + 4-Fluorocatechol (rxn07900, EC 1.3.1.25)
- NAD + 4-Fluorocyclohexadiene-cis,cis-1,2-diol-1-carboxylate <=> NADH + CO2 + 4-Fluorocatechol (rxn07901, EC 1.3.1.25)
- NADH + O2 + H+ + 4-Fluorophenol => H2O + NAD + 4-Fluorocatechol (rxn43030, EC 1.14.13.236)
Consumed in:
- O2 + 4-Fluorocatechol => 2 H+ + 3-Fluoro-cis,cis-muconate (rxn07903, EC 1.13.11.1)